MNXR160589: Poly 3 hydroxyalkanoate depolymerase C141

Reaction: C141 Medium chain length Polyhydroxyalkanoate cis 5 + H2O = Pre existent Polyhydroxyalkanoate granule + 3 hydroxy 5Z tetradecenic acid
Not balanced or not checked.
Compounds:
- C141 Medium chain length Polyhydroxyalkanoate cis 5 (MNXM1092042; biggM:C141d5PHA)
- H2O (WATER; mnx:WATER), H2O, charge 0, SMILES [H]O[H]
- Pre existent Polyhydroxyalkanoate granule (MNXM1092425; biggM:PHAg)
- 3 hydroxy 5Z tetradecenic acid (MNXM1092470; biggM:R_3htd5e)

The same reaction in each source database:
- BiGG PHADPC141d5 (Poly 3 hydroxyalkanoate depolymerase C141): H+ + Pre existent Polyhydroxyalkanoate granule + 3 hydroxy  5Z  tetradecenic acid = H2O H2O + C141 Medium chain length Polyhydroxyalkanoate  cis 5
